Pathway figure: Transition from metal-DTH resistance to susceptibility is facilitated by NLRP3 inflammasome signaling induced Th17 reactivity: Implications for orthopedic implants
Paper: Transition from metal-DTH resistance to susceptibility is facilitated by NLRP3 inflammasome signaling induced Th17 reactivity: Implications for orthopedic implants. Lauryn Samelko, et al. PLoS One. 2019;14(1):e0210336. PMC6336398, F14

Caption: A graphical representation of NLRP3 inflammasome activation in APCs by phagocytosis [] of metal implant debris, which promotes IL-1β signaling and the induction of a Th17-cell phenotype. And the possible biological targets that indirectly (via the inflammasome pathway) and directly (anti-IL-17A) target the IL-17 signaling pathway to decrease the severity of metal-DTH immune reactivity given our findings. IFN-γ is a signature cytokine of Th1 cells and is an important Th1 inducer, that can suppress Th17, Th2 and Treg cell differentiation []. While IL-1 and IL-17 are important for Th17 cell differentiation and can repress Th1 cell differentiation. Under metal-DTH responses, IL-1 and IL-17 are highly secreted, indicating more of a Th17 cells phenotype for metal-DTH immune reactivity.
